Organism: Enterococcus faecalis (strain TX4000 / JH2-2)

Sub-pathway: pyruvate from D-glyceraldehyde 3-phosphate
Step 4 of 5: Enolase, gene eno, UniProt E6ER18, EC 4.2.1.11
  (2R)-2-phosphoglycerate = phosphoenolpyruvate + H2O [RHEA:10164]
  Cofactors: Mg(2+)
  Regulation: Covalent binding to the substrate (probably 2-PG) at Lys-340 of a small fraction of enolase causes inactivation of the enzyme, and possibly serves as a signal for the export of the protein.
  Location: Cytoplasm. Secreted. Cell surface
  Evidence for the pathway: by sequence model

Pathway: glycolysis (carbohydrate degradation) in Enterococcus faecalis (strain TX4000 / JH2-2).
